Pathway figure: Reactome functional interaction network corresponding to 520 genes showing differential expression in the T0 (fasting) vs T2 (7 h after eating) comparisons
Paper: Nutrient supply affects the mRNA expression profile of the porcine skeletal muscle. Tainã Figueiredo Cardoso, et al. BMC Genomics. 2017;18:603. PMC5553784, Fig. 3
Candidate Homo sapiens genes, from OCR of the figure and alias matching: NR4A3, PPIF, IRF2BPL, MAFF, CHD7, CYCS, NFE2L3, CREB5, SCO2, EED, SOX9, TIAL1, RPL35A, PBX1, ZFPM2, RPE, TWIST2, MRPS21, ICAM1, CREM, RPS20, RPS21, BARX2, BCL2L11, CASC3, HDAC5, GATA3, HDAC9, HIRA, TLE4, DBP, PPIA, SKP2, SYNJ2, UBB, ACTC1, MYH10, TANK, HMGN1, PER2, MMP25, MYH2, PPIE, CIART, FGF1, TNNT2, SOCS1, EPHB2, HECW1, CHAC1, TIRAP, MAPK4, TLR2, ACTN3, HECW2, THBS2, WNT11, TXNIP, TJP3, RND1, SELE, NEO1, KLF5, CCR1, ABCC1, CEBPD, CLDN7, SDC4, NLRP3, ATF3, BOC, DKK2, SLC27A4, ABCC6

Caption: Reactome functional interaction network corresponding to 520 genes showing differential expression in the T0 (fasting) vs T2 (7 h after eating) comparisons. Nodes in different network modules are displayed in different colors. Letters in parentheses represent the source database as follows: R – Reactome, K – KEGG, N – NCI PID, P - Panther, and B – BioCarta. Enriched pathways (q-value <0.05) in each one of the individual network modules are: 1: Mitotic G1-G1/S phases (R); 2: Nicotinic acetylcholine receptor signaling pathway (P); 3: SRP-dependent co-translational protein targeting to membrane (R); 4: Senescence-associated secretory phenotype (SASP) (R); 5: Signaling events mediated by HDAC Class II (N); 6: Circadian rhythm pathway (N), 7: Oxidative stress induced gene expression via Nrf2 (B); 8: ABC-family proteins mediated transport (R); 9: Toll-like receptors cascades (R); 11: Proximal tubule bicarbonate reclamation (K); 12: Wnt signaling pathway (K); 13: Nucleotide-binding domain, leucine rich repeat containing receptor (NLR) signaling pathways (R); 14: ATF-2 transcription factor network (N); 15: ECM-receptor interaction (K); 16: GPCR ligand binding (R); 17: Oxidative phosphorylation (K); 18: Integrin signalling pathway (P); 19: Myogenesis (R); 20: Transcriptional regulation of white adipocyte differentiation (R)
